Relations of Homo sapiens S100A6 in Comparative Toxicogenomics Database, through Pathway Commons
This database curates links between chemicals and genes. Its gene-to-gene pairs are inferred by rule, often only because both genes are linked to the same chemical, so the cited papers may not show a direct effect.

S100A6 has its expression controlled by NOG [PMID 27188386].
S100A6 has its state changed by AQP7 [PMID 11972053, 32406909]; AQP9 [PMID 11972053, 19341753, 32406909]; AS3MT [PMID 28537708, 32406909]; CTSL [PMID 23968587, 32406909]; GSTO1 [PMID 16930657, 32406909]; PNP [PMID 12928150, 19248796, 32406909]; SLCO1B1 [PMID 16479312, 32406909].
S100A6 is affected by (-)-epigallocatechin 3-gallate [PMID 31195006]; 17beta-estradiol [PMID 17010207, 19484750, 19619570, 22574217, 23019147]; 2,3,7,8-tetrachlorodibenzodioxine [PMID 17035482, 19619570, 21807756, 32109520]; 4,4'-sulfonyldiphenol [PMID 31601247]; 5-aza-2'-deoxycytidine [PMID 17579622, 19194470]; ATP [PMID 29733962]; Arsenic Trioxide [PMID 25419056]; Bisphenol B [PMID 34186270]; CGP 52608 [PMID 28238834]; Glyphosate [PMID 20045496, 24073338]; Manganese [PMID 17175027]; Miglitol [PMID 20667563]; N(alpha)-methyl-L-tryptophan [PMID 31054353]; N,N,N',N'-tetrakis(2-pyridylmethyl)ethylenediamine [PMID 19013360]; N-methyl-4-phenylpyridinium [PMID 24810058]; N-nitrosodiethylamine [PMID 19638242, 21527772]; Resveratrol [PMID 19167446]; Selenium [PMID 19244175]; Vitamin E [PMID 19244175]; aflatoxin B1 [PMID 20106945, 21632981, 21641981, 25378103, 27153756, 33354967]; all-trans-retinoic acid [PMID 25240866]; arsenite(3-) [PMID 32406909]; atrazine [PMID 22378314]; benzo[a]pyrene [PMID 20106945, 21632981, 22228805, 22316170, 23892563, 27901495 and 1 more]; bis(2-ethylhexyl) phthalate [PMID 31163220].
S100A6 is affected by bisphenol A [PMID 33376534]; cadmium atom [PMID 21694771]; caffeine [PMID 31195006]; chloropicrin [PMID 26352163]; cisplatin [PMID 24280081]; cobalt dichloride [PMID 19376846]; copper(II) sulfate [PMID 19549813]; coumestrol [PMID 19167446]; cyclosporin A [PMID 21865292, 25562108]; deltamethrin [PMID 23892563, 37019170]; diallyl trisulfide [PMID 11925593]; dibenzo[a,l]pyrene [PMID 31255691]; dicrotophos [PMID 28302478]; diuron [PMID 35967413]; dorsomorphin [PMID 27188386]; doxorubicin [PMID 15033991, 29803840]; entinostat [PMID 26272509, 27188386]; formaldehyde [PMID 18045764]; graphite [PMID 22157353]; hydralazine [PMID 17183730]; hydrogen peroxide [PMID 18951874]; ivermectin [PMID 32959892]; mancozeb [PMID 21375462]; manganese(II) chloride [PMID 17175027]; menadione [PMID 20044591].
S100A6 is affected by methylmercury chloride [PMID 23179753, 28001369, 34089799]; mifepristone [PMID 17584828]; nickel atom [PMID 25583101]; ozone [PMID 12763052, 28652203]; panobinostat [PMID 26272509, 27188386]; phenylmercury acetate [PMID 26272509, 27188386]; phorbol 13-acetate 12-myristate [PMID 20045496, 24073338]; potassium dichromate [PMID 23718831]; quercetin [PMID 21632981]; simvastatin [PMID 14973129, 17428261]; sodium arsenite [PMID 21297353, 34032870]; trichostatin A [PMID 24935251, 26272509, 27188386]; valproic acid [PMID 17183730, 20546886, 23179753, 24383497, 24935251, 26272509 and 2 more]; vanadyl sulfate [PMID 16330358]; vorinostat [PMID 27188386]; zoledronic acid [PMID 28871336].
S100A6 is in a complex with G3BP1; RORA.